CALHM1 (calcium homeostasis modulator 1)
Signalling relations curated in SPIKE. Organism: Homo sapiens.

- Interacts with: CALHM1 (IP) [PMID 18585350]; CALHM1 (IP) [PMID 18585350]